MNXR121181: cyclic pyranopterin monophosphate synthase

Reaction: (8S)-3',8-cyclo-7,8-dihydroguanosine 5'-triphosphate (MNXM1100966) = cyclic pyranopterin phosphate (MNXM1107741) + diphosphate (MNXM11)
Mass and charge balanced.
Compounds:
- (8S)-3',8-cyclo-7,8-dihydroguanosine 5'-triphosphate (MNXM1100966; chebi:131766), C10H12N5O14P3, charge -4, SMILES NC1=NC2=C(N[C@H]3N2[C@@H]2O[C@H](COP(=O)([O-])OP(=O)([O-])OP(=O)([O-])[O-])[C@]3(O)[C@H]2O)C(=O)N1
- cyclic pyranopterin phosphate (MNXM1107741; metacycM:PRECURSOR-Z), C10H11N5O7P, charge -1, SMILES NC1=NC2=C(N[C@H]3C(=O)C4OP(=O)([O-])OCC4O[C@H]3N2)C(=O)N1
- diphosphate (MNXM11; chebi:33019), HO7P2, charge -3, SMILES [H]OP(=O)([O-])OP(=O)([O-])[O-]
EC numbers: 4.6.1.17 (cyclic pyranopterin monophosphate synthase)

The same reaction in each source database:
- MetaCyc RXN-17809: (8S)-3',8-cyclo-7,8-dihydroguanosine 5'-triphosphate => cyclic pyranopterin phosphate + diphosphate
- Rhea 49580: (8S)-3',8-cyclo-7,8-dihydroguanosine 5'-triphosphate = cyclic pyranopterin phosphate + diphosphate
